Curated chemical-gene interactions, Comparative Toxicogenomics Database
Organism: Rattus norvegicus

Interactions in context:
- GSTM2 protein affects the metabolism of the compound (PMID 8924604)

Effects on cell and tissue processes:
- N-(oxo-5,6-dihydrophenanthridin-2-yl)-N,N-dimethylacetamide hydrochloride inhibits the reaction [[Potassium Dichromate results in increased protein oxidation] which results in increased abundance of the compound], in Kidney (PMID 18331393)
- [Potassium Dichromate results in increased protein oxidation] which results in increased abundance of the compound, in Kidney (PMID 18331393)

Compound: Ketones (MeSH D007659)
